Ortholog: benzaldehyde dehydrogenase (NAD)
KEGG ortholog K00141
Symbol: xylC
EC: 1.2.1.28

Reactions catalysed:
* 4-Hydroxybenzaldehyde + NAD+ + H2O <=> 4-Hydroxybenzoate + NADH + H+ (R01293)
* Benzaldehyde + NAD+ + H2O <=> Benzoate + NADH + H+ (R01419)
* p-Tolualdehyde + NADP+ + H2O <=> Toluate + NADPH + H+ (R05289)
* 2-Methylbenzaldehyde + NADP+ + H2O <=> o-Toluate + NADPH + H+ (R05663)
* 3-Methylbenzaldehyde + NADP+ + H2O <=> m-Methylbenzoate + NADPH + H+ (R05664)
* 3-Hydroxybenzaldehyde + NAD+ + H2O <=> 3-Hydroxybenzoate + NADH + H+ (R07667)

Pathways:
* Xylene degradation (map00622)
* Toluene degradation (map00623)
* Aminobenzoate degradation (map00627)
* Metabolic pathways (map01100)
* Microbial metabolism in diverse environments (map01120)
* Degradation of aromatic compounds (map01220)

Modules:
* Xylene degradation, xylene => methylbenzoate (M00537)
* Toluene degradation, toluene => benzoate (M00538)

Functional classification:
* Enzymes > 1. Oxidoreductases > 1.2  Acting on the aldehyde or oxo group of donors > 1.2.1  With NAD+ or NADP+ as acceptor > 1.2.1.28  benzaldehyde dehydrogenase (NAD+)

Cross-references:
* COG: COG1012
* GO: 0018479

References:
* Inoue J et al. Overlapping substrate specificities of benzaldehyde dehydrogenase (the xylC gene product) and 2-hydroxymuconic semialdehyde dehydrogenase (the xylG gene product) encoded by TOL plasmid pWW0 of Pseudomonas putida. J Bacteriol 177:1196-201 (1995) PMID:7868591
